Candidate Homo sapiens genes, from OCR of the figure and alias matching: LPA, CD14, IRAK4, IRAK1, TOLLIP, TRAF6, IRAK2, IRF3, TLR7, TLR8, TLR9, MYD88, TLR5, TIRAP, TLR1, TLR2, TLR6, TLR4, TLR3

Caption: The toll-like receptor (TLR) signaling pathway is initiated via activation of TLRs, followed by adaptor complex formation, interleukin-1R-associated kinase (IRAK) and/or tumor necrosis factor receptor-associated factor 6 (TRAF6) activation to induce subsequent mitogen-activated protein kinase, nuclear factor-kappa B (NF-κB), and interferon-regulatory factor (IRF) activation, nuclear translocation, and regulation of pro- or anti-inflammatory gene expression.Abbreviations: AP-1, activator protein-1; CCL, β-chemokine ligand; CCR, β-chemokine receptor; CD14, cluster of differentiation 14; CXCL, α-chemokine ligand; CXCR, α-chemokine receptor; IFN, interferon; IL, interleukin; IL-1R, interleukin-1 receptor; LPS, lipopolysaccharide; LTA, lipoteichoic acid; MD2, myeloid differentiation protein-2; MMPs, matrix metalloproteinases; MyD88, myeloid differentiation factor 88; PARP, poly-(ADP-ribose) polymerase; PGN, peptidoglycan; TIR, toll/interleukin receptor; TIRAP, toll/interleukin receptor homology domain adaptor protein; TLR, toll-like receptor; TNF, tumor necrosis factor; TRAM, toll/interleukin receptor-domain-containing adapter-inducing interferon-β-related adaptor molecule; TRIF, toll/interleukin receptor-domain-containing adapter-inducing interferon-β; TOLLIP, toll-interacting protein.
Paper: Contribution of toll-like receptor signaling pathways to breast tumorigenesis and treatment. La Creis R Kidd, et al. Breast Cancer (Dove Med Press). 2013;5:43-51. PMC3929246, Figure 1
Pathway figure: Contribution of toll-like receptor signaling pathways to breast tumorigenesis and treatment.
